CellML model: A Simplified Ventricular Myocyte Model

Publication: PMID 12779708

This version of this model has had a stimulus protocol added (James Lawson, 15/06/07) to allow it to simulate trains of action potentials. The previous version was created by Penny Noble of Oxford University, and is known to read in COR and PCEnv. The parameter values used in this variant (MLR-1) of the Fenton-Karma model are consistent with the modified (1994) Luo-Rudy model (see Table 1 of the 1998 model errata). Simulations of this CellML model can be run using CMISS.
Ventricular fibrillation (VF) is a disorganised electrical wave activity that disrupts the regular and synchronised contraction of the ventricular muscle and consequently destroys the main pumping function of the heart. Research to date has suggested that electrical vortices are the mechanism underlying VF. These are manisfested in the 2D heart as spiral waves, and in the 3D heart as scroll waves of action potential. Compared with the extensive knowledge available on vortex filament behaviour in an isotropic medium, relatively little is known about how the vortices behave in the anisotropic ventricular muscle. This 1998 publication by Fenton and Karma (fully referenced below) explores the dynamics of the vortex filament in continuous myocardium via numerical simulation.
Over the past 25 to 30 years, mathematical models that describe ventricular action potential have become increasingly complex as new experimental data has become available and has been incorporated into the mathematical equations. Although these complex models are more realistic, they are also computationally expensive to run, and isolating subsets of essential parameters from the model is difficult. One traditional method for avoiding this complexity is to use simplified models such as the FitzHugh-Nagumo model, 1961. However, these simplified models have been criticised as being too simple and as not having the capacity to fully capture certain important features of the ventricular action potential.
The modelling approach that Fenton and Karma take is to use a simplified ionic model of ventricular action potential with three membrane currents. This model retains enough detail to quantitatively reproduce the behaviour of the ventricular action potential captured by the more complex ionic models of cardiac action potential (such as the Beeler-Reuter 1977 model, and the original Luo-Rudy 1991 model), but it is less computationally expensive than these other models.
The three currents in the Fenton-Karma model are:
Ifi , a fast inward current which corresponds to the INa current
Iso , a slow outward current which corresponds to the IK current
Isi , a slow inward current which corresponds to the ICa current
(see below). The authors choose to use these labels as opposed to Na, K and Ca, as a reminder that Ifi , Iso , and Isi do not actually represent measured currents, but only their activation, inactivation and reactivation dynamics which are needed to quantitatively reproduce restitution properties.
Model validation indicates that this simplified model is able to faithfully reproduce the 2D patterns of reentry of the more complex models.
The complete original paper reference is cited below:
Vortex dynamics in three-dimensional continuous myocardium with fiber rotation: Filament instability and fibrillation, Flavio Fenton and Alain Karma, 1998, Chaos , 8, 20-47. (Full text (HTML) and PDF versions of the article are available to subscribers on the Chaos website.) PubMed ID: 12779708
The Fenton-Karma model has been described here in CellML (the raw CellML description of the Fenton-Karma model can be downloaded in various formats as described in ).

Component membrane
  values: u = 0, Cm = 1 uF per cm2, V_0 = -85 mV, V_fi = 15 mV
  d(u)/dtime = -(J_fi + J_so + J_si + J_stim)
  Vm = V_0 + u * (V_fi - V_0)
Component p
  values: u_c = 0.13 mV
  p = {0 if u < u_c; otherwise 1}
Component q
  values: u_v = 0
  q = {0 if u < u_v; otherwise 1}
Component fast_inward_current
  values: g_fi_max = 5.8 mS per cm2
  tau_d = Cm / g_fi_max
  J_fi = (-v) * p * (1 - u) * (u - u_c) / tau_d
Component fast_inward_current_v_gate
  values: v = 1, tau_v1_minus = 18.2 ms, tau_v2_minus = 18.2 ms, tau_v_plus = 10 ms
  tau_v_minus = q * tau_v1_minus + (1 - q) * tau_v2_minus
  d(v)/dtime = (1 - p) * (1 - v) / tau_v_minus - p * v / tau_v_plus
Component slow_outward_current
  values: tau_0 = 12.5 ms, tau_r = 130 ms
  J_so = u * (1 - p) / tau_0 + p / tau_r
Component slow_inward_current
  values: tau_si = 127 ms, u_csi = 0.85, k = 10
  J_si = (-w) * (1 + tanh(k * (u - u_csi))) / (2 * tau_si)
Component slow_inward_current_w_gate
  values: w = 1, tau_w_minus = 80 ms, tau_w_plus = 1020 ms
  d(w)/dtime = (1 - p) * (1 - w) / tau_w_minus - p * w / tau_w_plus
Component stimulus_protocol
  values: IstimStart = 10 ms, IstimEnd = 50000 ms, IstimAmplitude = -0.2 per ms, IstimPeriod = 1000 ms, IstimPulseDuration = 1 ms
  Istim = {IstimAmplitude if time >= IstimStart and time <= IstimEnd and time - IstimStart - floor((time - IstimStart) / IstimPeriod) * IstimPeriod <= IstimPulseDuration; otherwise 0}